Organism: Homo sapiens
Source: HGNC, mainclass

Members (6):
1. ABI2, BRK1, CYFIP1, CYFIP2, NCKAP1, WASF1

Category: SCAR/WAVE complex